Reaction: diphosphate (MNXM11) + tRNA-Containing-6Isopentenyladenosine (MNXM741489) = IPP (MNXM527455) + Some-tRNA (MNXM681510)
Not balanced or not checked.
Compounds:
- diphosphate (MNXM11; chebi:33019), HO7P2, charge -3, SMILES [H]OP(=O)([O-])OP(=O)([O-])[O-]
- tRNA-Containing-6Isopentenyladenosine (MNXM741489; seedM:cpd28549), C15H19N5O10P2*2, charge -2, SMILES [*]OP(=O)([O-])OC[C@H]1O[C@@H](N2C=NC3=C(NCC=C(C)C)N=CN=C32)[C@H](O)[C@@H]1OP(=O)([O-])O[*]
- IPP (MNXM527455; seedM:cpd29646)
- Some-tRNA (MNXM681510; seedM:cpd29578)

The same reaction in each source database:
- ModelSEED: Some-tRNA + IPP = PPi + tRNA-Containing-6Isopentenyladenosine

Names: IPP transferase; Isopentenyl-diphosphate:tRNA isopentenyltransferase; TRNA-ISOPENTENYLTRANSFERASE-RXN.c; tRNA isopentenyltransferase
EC numbers: 2.5.1.8 (Transferred entry: 2.5.1.75)
Source identifiers: ModelSEED rxn29933
MetaNetX MNXR179104
